A drug

Properties
  Component: Calamine, Zinc oxide

Efficacy
  Astringent, Protectant (topical)

Name of this drug: Calamine and zinc oxide
KEGG drug D04803
Also called: Calamine Lotion (TN)

Classification
  Therapeutic category of drugs in Japan > 2  Agents affecting individual organs > 26  Epidermides > 264  Analgesics, anti-itchings, astringents, anti-inflammatory agents > 2649  Others

Comment
  Therapeutic category: 2649
  Product: D04803<JP>

Cross-references
  PubChem: 17398172
